licoisoflavone B
Homo sapiens, Comparative Toxicogenomics Database, MeSH C446244

Licoisoflavone B results in decreased activity of protein:
- CYP2B6, CYP2C8, CYP2C9 (PMID 37535691)
